Possible Homo sapiens genes, matched automatically to the figure's text: RUNX2, WNT10A, WNT6, WNT1, APC, AXIN2, CTNNB1
Possible Mus musculus genes, matched automatically to the figure's text: H3, Runx2, ac, Wnt10a, Wnt6, Wnt1, Apc, Axin2, Ctnnb1

Caption: Cyclic mechanical strain upregulated the expression of GCN5 and promoted the level of acetylation of H3K9, thereby increased transcription of related Wnt ligands and activating the Wnt signaling pathway.
Paper: Cyclic Mechanical Strain Regulates Osteoblastic Differentiation of Mesenchymal Stem Cells on TiO2 Nanotubes Through GCN5 and Wnt/β-Catenin. Yanchang Liu, et al. Front Bioeng Biotechnol. 2021;9:735949. PMC8634263, F9
Pathway figure: Cyclic Mechanical Strain Regulates Osteoblastic Differentiation of Mesenchymal Stem Cells on TiO2 Nanotubes Through GCN5 and Wnt/Beta-Catenin
